Regulon: FabR regulon
Species: Photorhabdus luminescens subsp. laumondii TTO1
Database: RegPrecise 3
Biological process: Fatty acid biosynthesis
Effector: Unsaturated acyl-ACP; Unsaturated acyl-CoA
Regulator family: TetR
Regulator locus tag: plu4738
Regulog: FabR - Enterobacteriales
Regulator type: Transcription factor
Regulation mode: repressor
Size: 3 genes in 3 operons
Method: comparative genomics reconstruction; positions are relative to the first gene's start codon

Regulated operons:
- fabB. Site: AGCGTACAAGTGTACGCT at -78 (score 6.6). Genes: fabB (plu3184): 3-oxoacyl-[acyl-carrier-protein] synthase I.
- fabA. Site: AGCGTACAAGTGTACTCT at -57 (score 6.1). Genes: fabA (plu1772): 3-hydroxydecanoyl-[acyl-carrier-protein] dehydratase.
- lcfH. Site: AGCTAACACCTGTAAGCT at -114 (score 5.9). Genes: lcfH (plu3671): putative long-chain-fatty-acid--CoA ligase.
